EC 2.1.1.3: thetin-homocysteine S-methyltransferase (BRENDA)
Reaction: dimethylsulfonioacetate + L-homocysteine = S-methylthioglycolate + L-methionine
Class: Transferases > Transferring one-carbon groups > Methyltransferases
Synonyms: dimethylthetin-homocysteine methyltransferase, methyltransferase, dimethylthetin-homocysteine, More, thetin-homocysteine methylpherase

Maw, G.A. Thetin-homocysteine transmethylase: some further characteristics of the enzyme from rat liver (1958), Biochem. J., 70, 168-173.
Organisms: Rattus norvegicus
Reaction and mechanism: dimethylsulfonioacetate + L-homocysteine = (methylsulfanyl)acetate + L-methionine (mechanism)
Natural substrates and products: dimethylthetin + L-homocysteine -> S-methylthioglycolate + L-methionine
Substrates and products: dimethylthetin + L-homocysteine -> S-methylthioglycolate + L-methionine (i.e. dimethylsulfonioacetate, specific for L-homocysteine; product: i.e. methylthioacetate); methyl group donors are ethylmethylthetin, dimethyl-alpha- and dimethyl-beta-propiothetin, ethylmethyl-beta-propiothetin, dimethyl-gamma-butyrothetin, methionine methylsulfonium, trimethylsulfonium, ethyldimethylsulfonium or butyldimethylsulfonium, no acceptors are cysteamine, 2-mercaptoethanol, DL-homocystine, sodium mercaptoacetate
Metals and ions: no activation by metal ions
Inhibitors (-): Ag2+; Co2+; Cu2+ (0.01 M, strong); Fe2+; glycine betaine (0.1 M); Hg2+ (0.01 M, strong); hydroxylamine (0.01 M); K+; Mn2+; no inhibition by dimethylthetin, sulfocholine (up to 0.1 M), mercaptoethanol, cysteine, Na2SO4, Li+, Cs+, Ca2+, Mg2+, NaN3, NaCN, NaF, EDTA, semicarbazide, iodoacetate; phenylhydrazine (0.01 M); Rb+; Sodium mercaptoacetate; Zn2+ (0.01 M, strong)
Source tissue: liver
pH optimum: 7.4 (assay at)
Temperature optimum: 37 °C (assay at)

Maw, G.A. Thetin-homocysteine transmethylase: a preliminary manometric study of the enzyme from rat liver (1956), Biochem. J., 63, 116-124.
Organisms: Rattus norvegicus
Substrates and products: dimethylsulfonioacetate + DL-homocysteine -> (methylsulfanyl)acetate + L-methionine; dimethylthetin + L-homocysteine -> S-methylthioglycolate + L-methionine (i.e. dimethylsulfonioacetate, specific for L-homocysteine; product: i.e. methylthioacetate)
KM: 5.3 mM for DL-homocysteine; 10.2 mM for thetin
Source tissue: liver
pH optimum: 7.4 (assay at)
Storage: 4°C, several weeks
Purification: partial
Names used: cf. EC 2.1.1.5, probably one enzyme